MupJ-Product (cpd36419) in ModelSEED biochemistry

formula C32H53N3O15PR2S, charge -1; SMILES *[NH2+][C@@H](COP(=O)([O-])OCC(C)(C)[C@@H](O)C(=O)NCCC(=O)NCCSC(=O)/C=C(\CC(=O)[O-])C[C@H](O)[C@H](O)[C@H](O)[C@H](C)C/C=C/[C@@H](C)[C@H](C)O)C(*)=O

Synonyms: a (2Z,5S,6S,7R,8R,10E,12R,13S)-3-(carboxymethyl)-5,6,7,13-tetrahydroxy-8,12-dimethyltetradeca-2,10-dienoyl-[acp]

MetaCyc MupJ-Product

Formed in:
- MupH-Product <=> H2O + MupJ-Product (rxn46876)
Consumed in:
- H+ + MupJ-Product <=> CO2 + MupK-Product (rxn41958)